Pathway figure: Contrasting stomatal development in Arabidopsis thaliana and Physcomitrium patens
Paper: Stomata and Sporophytes of the Model Moss Physcomitrium patens. Robert S. Caine, et al. Front Plant Sci. 2020;11:643. PMC7261847, FIGURE 9
Candidate Homo sapiens genes, from OCR of the figure and alias matching: MAPK14, MAPK3, MAPK8, MAPK11, MAPK13, MAPK12, MAPK1, MAPK9, MAPK10, MAK, GC

Caption: Contrasting stomatal development in Arabidopsis thaliana and Physcomitrium patens. In Arabidopsis, asymmetric entry (A), spacing (B), and amplifying (C) divisions are regulated by SPEECHLESS (SPCH) and ICE1/SCREAM (SCRM) or SCRM2. In all three types of divisions, SPCH activity is under phospho-regulatory control, and this occurs via the MAPK pathway. The MAPK pathway facilitates signals from the plasma membrane exterior to be transduced into the nucleus. ERECTA family proteins [particularly ERECTA (ER)], modulated by TOO MANY MOUTHS (TMM) convey such signals. If the EPIDERMAL PATTERNING FACTOR (EPF), EPF2 successfully binds to ER then stomatal lineage entry is inhibited. If the EPF-like (EPFL) peptide, EPFL9 binds, the MAPK pathway activity is reduced, allowing the SPCH-SCRM/2 heterodimers to initiate asymmetric divisions from meristemoid mother cells (MMC), leading to new meristemoid formation [see red cell in entry (A) or spacing (B) division], or the renewal of an existing meristemoid [see red cell in amplifying (C) divisions]. SPCH also upregulates EPF2 and thus regulates its own activity through negative feedback. Later MUTE, together with SCRM/2, orchestrates the advancement of the meristemoid to GMC, and then participates in the GMC division. EPF1 inhibits MUTE activity and EPFL9 promotes it, again via elements of a MAPK pathway. What drives EPF1 expression is still unclear. Lastly, FAMA together with SCRM/2 permits correct GC identity and this stage is also governed by various elements of the MAPK pathway. Typically EPF2 is secreted from meristemoids during early stomatal development, primarily to restrict SPCH activity in neighboring stomatal lineage cells [see translucent blue circles around meristemoids in panels (A–C)]. EPF1 is secreted later during the meristemoid to GMC transition, and continuing into GMC division [see translucent light blue circles around GMCs in panels (A,B)]. (D) PpSMF1 and PpSCRM1 both facilitate stomatal lineage advancement to an early GMC. This may also include promoting early GMC pre-cursor fate. PpTMM promotes the initial formation of GMCs, and PpEPF1 may also be involved by preventing initial cells from obtaining early GMC fate. These signals are probably conveyed by a number of PpERECTA proteins () and a MAPK pathway. PpEPF1 function could normally take place once an initial GMC has been specified, although further work is required to establish whether this is the case. Downstream of the early GMC formation it is unclear as to what, if any, roles PpSMF1 and/or PpSCRM1/2/3/4 undertake. All lines which are dashed are hypothesized mechanisms as are the functions of proteins which are followed by question marks. (E) Secondary patterning occurs when early GMC cells may secrete PpEPF1 (blue circles) to signal to nearby early GMC pre-cursor. PpTMM, on the early GMC pre-cursor (green sticks), probably transduces PpEPF1 signal and thereby preventing adjacent early GMCs from forming. (F) GMC asymmetric spacing divisions occur when two early GMCs concurrently arise next to each other, maybe from cells which concurrently differentiate from GMC pre-cursor origin. PpEPF1 may be secreted by both early GMCs, and via PpTMM signaling assists in the orientation of division so that GMCs are not touching. The spacing division can then unfold and cellular organelles move in a polar fashion to the distal part of the dividing cell. This will eventually lead to GMCs which are separated via a spacer cell (SPC). PpEPF1 presence with PpTMM ensures these processes occur in the correct orientation. It is unclear whether the new SC has the capability to re-enter the stomatal lineage.
